MNXR102695: PI34P5K 18 1 18 2

Reaction: Pail345p hs 18 1 18 2 (MNXM147554) + ADP (MNXM40333) = Pail34p hs 18 1 18 2 (MNXM148403) + ATP (MNXM3)
Not balanced or not checked.
Compounds:
- Pail345p hs 18 1 18 2 (MNXM147554; biggM:pail345p_hs_18_1_18_2)
- ADP (MNXM40333; chebi:456216), C10H12N5O10P2, charge -3, SMILES NC1=NC=NC2=C1N=CN2[C@@H]1O[C@H](COP(=O)([O-])OP(=O)([O-])[O-])[C@@H](O)[C@H]1O
- Pail34p hs 18 1 18 2 (MNXM148403; biggM:pail34p_hs_18_1_18_2)
- ATP (MNXM3; chebi:30616), C10H12N5O13P3, charge -4, SMILES NC1=NC=NC2=C1N=CN2[C@@H]1O[C@H](COP(=O)([O-])OP(=O)([O-])OP(=O)([O-])[O-])[C@@H](O)[C@H]1O

The same reaction in each source database:
- BiGG PI34P5K_18_1_18_2 (PI34P5K 18 1 18 2): ADP C10H12N5O10P2 + H+ + Pail345p hs 18 1 18 2[c] = ATP C10H12N5O13P3 + Pail34p hs 18 1 18 2[c]
